PMID:29731491_LN_enabled by Oog1 Mmus
Organism: Mus musculus
Type: Gene Ontology causal activity model

Activities in causal order:
1. activity of Oog1 [PMID 29731491]
   is causally upstream of or within step 2 (oocyte development) [PMID 29731491]

2. oocyte development
   occurs in: ovary [PMID 29731491]
Other statements:
- Oog1 (located in nucleus (part of 1-cell stage embryo)) [PMID 29731491]
- Oog1 (located in nucleus (part of 2-cell stage embryo)) [PMID 29731491]

Gene products: Oog1